Organism: Homo sapiens
Source: HPA subcellular, main location

Members (18):
- CAPN11, CATSPERE, CFAP276, CIMIP2A, CNGA3, DAW1, DNAH17, DRC3, DYDC1, GNAT1, IFT25, IQCD, PACRG, PGK1, PGK2, RSPH9, SAXO5, TEKT3

Category: End piece;Mid piece;Principal piece